Pathway figure: This figure illustrates the dynamic interrelationships among the various key regulatory mechanisms involved in the activation of the PI3K/Akt signaling pathway and their intervention strategies in IS
Paper: Exploring research trends and hotspots in PI3K/Akt signaling pathway in ischemic stroke: a bibliometric analysis. Yingquan Liu, et al. Front Mol Neurosci. 2025;18(NA). PMC12230055, F8
Text mining of the figure suggests these Homo sapiens genes: PIK3CA, PIK3CB, PIK3CD, PIK3CG, PIK3R3, PIK3R4, PIK3R5, PIK3R6, PIK3R1, PIK3R2, AKT1, AKT2, AKT3, MTOR

Caption: This figure illustrates the dynamic interrelationships among the various key regulatory mechanisms involved in the activation of the PI3K/Akt signaling pathway and their intervention strategies in IS. It encompasses current research topics of significant interest and pioneering directions in the field. Specifically, the activation of PI3K/Akt effectively inhibits oxidative stress and reduces the expression of pro-apoptotic proteins, thereby reducing neuronal apoptosis. It has been demonstrated to impede microglia M1-type polarization induced by oxidative stress, thereby attenuating neuroinflammatory injury. PI3K/Akt exerts neuroprotective effects through the regulation of downstream mTOR proteins and the inhibition of the process of autophagy. Of particular significance is the observation that the activation of PI3K/Akt has been demonstrated to inhibit ferroptosis in IS, reduce cellular autophagy, and promote microglia polarization toward an M2-type phenotype. This, in turn, has been shown to exert anti-inflammatory and repair effects. The present study explores the significance of TCM in the treatment of IS, with a particular focus on its targeted engagement with the PI3K/Akt pathway. Bioinformatics offers a scientific foundation for the efficacy of TCM, underscoring its potential as a therapeutic modality. By Figdraw
